GTF2IP7 (Homo sapiens): relations recorded in Comparative Toxicogenomics Database

GTF2IP7 is affected by S-(1,2-dichlorovinyl)-L-cysteine [PMID 35811015]; lipopolysaccharide [PMID 35811015].